haptoglobin-hemoglobin receptor
KEGG ortholog K14478
Symbol: HPHBR

[Pathways]
  African trypanosomiasis (map05143)

[References]
  Vanhollebeke B et al. A haptoglobin-hemoglobin receptor conveys innate immunity to Trypanosoma brucei in humans. Science 320:677-81 (2008) PMID:18451305
